Curated chemical-gene interactions, Comparative Toxicogenomics Database
Organism: Rattus norvegicus

The compound results in decreased activity of protein:
- Chrna7 (PMID 31479693)

Effects on cell and tissue processes:
- the compound inhibits the reaction [clothianidin results in increased positive regulation of dopamine secretion], in Corpus Striatum (PMID 31479693)

Compound: Nicotinic Antagonists (MeSH D018733)
